Pathway figure: KEAP1/CUL3/RBX1 E3-ligase protein complex
Paper: Unique Pattern of Component Gene Disruption in the NRF2 Inhibitor KEAP1/CUL3/RBX1 E3-Ubiquitin Ligase Complex in Serous Ovarian Cancer. Victor D. Martinez, et al. Biomed Res Int. 2014;2014:159459. PMC4121105, F1
Text mining of the figure suggests these Homo sapiens genes: KEAP1, RBX1, CUL3

Caption: KEAP1/CUL3/RBX1 E3-ligase protein complex. In the absence of ROS (a), NRF2 is regulated by the KEAP1/CUL3/RBX1 E3-ubiquitin ligase complex which targets NRF2 for proteasomal degradation and inhibits expression of NRF2-controlled genes. The oxidative metabolism of estrogen through the catechol pathway induces the generation of reactive oxygen species (ROS, b). These oxidative species induce conformational changes in KEAP1, which disrupt the activity of the inhibitory complex. As a consequence, NRF2 is stabilized and translocates to the nucleus, where it induces expression of cytoprotective genes containing NRF2-regulatory sequence motifs (e.g., antioxidant response elements, AREs). When the KEAP1/CUL3/RBX1 E3-ubiquitin ligase complex is compromised by genetic alteration in any of its component genes (c), NRF2 is stabilized and accumulated and transported to the nucleus. Under these conditions, the activation of cytoprotective genes becomes constitutive, which has been associated with tumor promotion.
